Reaction: L-Kynurenine + KMO-FAD <-> Enzyme-FAD-L-Kynurenine complex (SABIO-RK)

Pseudomonas fluorescens: kynurenine 3-monooxygenase (EC 1.14.13.9), kmo (Q84HF5). Source: Heterologous expression and purification of kynurenine-3-monooxygenase from Pseudomonas fluorescens strain 17400 (PMID 16973376).
  L-Kynurenine + KMO-FAD => Enzyme-FAD-L-Kynurenine complex